A KEGG ortholog group

Functional classification
* KEGG Orthology (KO) > Brite Hierarchies > Protein families: signaling and cellular processes > Transporters
* Transporters > Solute carrier family (SLC) > SLC24: Na+/(Ca2+-K+) exchanger

Name of this ortholog: solute carrier family 24 (sodium/potassium/calcium exchanger), member 2
KEGG ortholog K13750
Symbol: SLC24A2, NCKX2

Genes in model organisms
* Homo sapiens (human): SLC24A2
* Mus musculus (house mouse): Slc24a2
* Drosophila melanogaster (fruit fly): Nckx30C
* Caenorhabditis elegans (nematode): ncx-4, ncx-5
* Rattus norvegicus (rat): Slc24a2
* Danio rerio (zebrafish): slc24a2a, slc24a2b

Cross-references
* GO: 0008273
* TC: 2.A.19.4.2

References
* Lytton J. Na+/Ca2+ exchangers: three mammalian gene families control Ca2+ transport. Biochem J 406:365-82 (2007) PMID:17716241
